A drug

## Properties
  Formula: C2322H3564N628O679S24
  Exact mass: 51877.6956
  Mol weight: 51910.55
  Type: Peptide Enzyme replacement therapy product
  Sequence: RPPNIVLIFA DDLGYGDLGC YGHPSSTTPN LDQLAAGGLR FTDFYVPVSL GTPSRAALLT GRLPVRMGMY PGVLVPSSRG GLPLEEVTVA EVLAARGYLT GMAGKWHLGV GPEGAFLPPH QGFHRFLGIP YSHDQGPCQN LTCFPPATPC DGGCDQGLVP IPLLANLSVE AQPPWLPGLE ARYMAFAHDL MADAQRQDRP FFLYYASHHT HYPQFSGQSF AERSGRGPFG DSLMELDAAV GTLMTAIGDL GLLEETLVIF TADNGPETMR MSRGGCSGLL RCGKGTTYEG GVREPALAFW PGHIAPGVTH ELASSLDLLP TLAALAGAPL PNVTLDGFDL SPLLLGTGKS PRQSLFFYPS YPDEVRGVFA VRTGKYKAHF FTQGSAHSDT TADPACHASS SLTAHEPPLL YDLSKDPGEN YNLLGGVAGA TPEVLQALKQ LQLLKAQLDA AVTFGPSQVA RGEDPALQIC CHPGCTPRPA CCHCPDPHA (Disulfide bridge: 138-154, 143-150, 282-396, 470-482, 471-484, 475-481)

## Efficacy
  Enzyme replacement

## Targets
  ARSA

## Pathways of the targets
  Sphingolipid metabolism (hsa00600)
  Lysosome (hsa04142)

Name of this drug: Cebsulfase alfa (USAN/INN)
KEGG drug D12462

## Classification
  Target-based classification of drugs > Enzymes > Hydrolases (EC3) > Sulfatases > ARSA

## Comment
  Treatment of metachromic leukodystrophy

## Cross-references
  CAS: 2640112-07-6
  PubChem: 497620875
